Aspartate kinase (Lysine-sensitive aspartokinase 3, lysC, UniProt P08660)

Organism: Escherichia coli K-12
EC: 2.7.2.4
Copies in the complex: 2

Function:
Involved in amino acid binding. ATP + L-aspartate = ADP + 4-phospho-L- aspartate.

Reactions catalysed:
L-Aspartic acid + Adenosine triphosphate => Adenosine diphosphate + L-Aspartyl-4-phosphate

Regulation:
L-Lysine inhibits (-) Aspartate kinase